alpha-L-lyxopyranose (cpd23133) in ModelSEED biochemistry

formula C5H10O5, charge 0, mass 150.0; SMILES O[C@@H]1[C@H](O)[C@@H](O)CO[C@H]1O; InChIKey SRBFZHDQGSBBOR-NRXMZTRTSA-N

Synonyms: alpha-L-lyxose

MetaCyc CPD-11897

Formed in:
- H2O [inside] + ATP [inside] + alpha-L-lyxopyranose [outside] => ADP [inside] + Phosphate [inside] + H+ [inside] + alpha-L-lyxopyranose [inside] (rxn18383, EC 3.6.3.17)